omeprazole sulfide
Homo sapiens, Comparative Toxicogenomics Database, MeSH C040449

Omeprazole sulfide results in increased expression of mRNA:
- CYP1A1 (PMID 16109480)

Interactions in context:
- omeprazole sulfide inhibits the reaction [Methylcholanthrene results in increased activity of AHR protein] (PMID 16109480)
- omeprazole sulfide inhibits the reaction [Omeprazole results in increased activity of AHR protein] (PMID 16109480)
- omeprazole sulfide inhibits the reaction [Tetrachlorodibenzodioxin results in increased activity of AHR protein] (PMID 16109480)
- omeprazole sulfide inhibits the reaction [Tetrachlorodibenzodioxin results in increased expression of CYP1A1 mRNA] (PMID 16109480)
- CYP3A4 protein results in increased metabolism of omeprazole sulfide (PMID 16109480)
